Caption: Efficient respiration is central to bacterial pathophysiology. A, under normal physiological conditions, the intestinal colon consists of mature epithelial cells derived from undifferentiated stem cells in the crypts of the villi. In the lumen of the colon, a dense microbiota utilizes available substrates to produce metabolites like short-chain fatty acids (SCFAs). In particular, butyrate produced by gut-commensal Firmicutes is utilized by mature epithelial cells to perform butyrate fermentation. This fermentation is oxygen-dependent. Since the stem cells do not perform butyrate fermentation, the microenvironment of the crypts is less hypoxic than that of the epithelial surface (32, 33). B, Citrobacter rodentium triggers an active increase in luminal oxygen concentration through crypt hyperplasia. Upon infection, C. rodentium injects effector proteins into the crypt cells through a Type 3 Secretion System (T3SS), activating the Wnt and Notch signaling pathway in these stem cells. This leads to cell proliferation without differentiation, causing a build-up of transit amplifying cells at the surface of the villi, hence resulting in crypt hyperplasia. These cells do not perform butyrate fermentation and consequently, the local oxygen concentration increases. The pathogen uses this oxygen to perform aerobic respiration and proliferate further (34). C, during invasion by Salmonella enterica, the available oxygen and organic compounds in the lumen are initially used to drive pathogen expansion. As a consequence of infection, the innate immune response of the host is triggered, leading to the expression of inducible nitric oxide synthase (iNOS) in immune cells. The nitric oxide (NO) produced leads to inhibition of not only the pathogen, but also the commensal gut microbes. This reduces the colonization resistance towards S. enterica, allowing more pathogen proliferation (35). When an antibiotic is introduced, it can further deplete the commensal bacteria, including the butyrate-producing Firmicutes. Consequently, the lowered butyrate concentration in the gut disables epithelial cells from performing fermentation. This increases the local oxygen concentration. S. enterica can utilize this increased oxygen to perform aerobic respiration and colonize the gut successfully (33)
Paper: Interplay of niche and respiratory network in shaping bacterial colonization. Stuti Srivastav, et al. J Biol Chem. 2025 Jan;301(1). PMC11742581, F3
Pathway figure: Efficient respiration is central to bacterial pathophysiology
